# AKR1C3
Type: protein
Organism: Homo sapiens
Identifier: P42330
Protein name: Aldo-keto reductase family 1 member C3

Curated causal relations that act on it:
AR (Androgen receptor) represses the expression of AKR1C3 by transcriptional regulation (indirect).
  Evidence (PMID 22971343; Homo sapiens, LNCaP cell): Both AR antagonism and androgen deprivation can upregulate AKR1C3.